Participants:
- 26-hydroxylanosterol: CHEBI:178023; formula C30H50O2, charge 0; SMILES C/C(=C\CC[C@@H](C)[C@H]1CC[C@@]2(C)C3=C(CC[C@]12C)[C@@]1(C)CC[C@H](O)C(C)(C)[C@@H]1CC3)CO
- reduced [NADPH--hemoprotein reductase]: GENERIC:11964; reactive part FMNH2 (CHEBI:57618)
- O2 [dioxygen]: CHEBI:15379; formula O2, charge 0; SMILES O=O
- 26-oxolanosterol: CHEBI:178024; formula C30H48O2, charge 0; SMILES C/C(C=O)=C\CC[C@@H](C)[C@H]1CC[C@@]2(C)C3=C(CC[C@]12C)[C@@]1(C)CC[C@H](O)C(C)(C)[C@@H]1CC3
- oxidized [NADPH--hemoprotein reductase]: GENERIC:11965; reactive part FMN (CHEBI:58210)
- H(+) [hydron]: CHEBI:15378; formula H, charge 1; SMILES [H+]
- 2 x H2O [water]: CHEBI:15377; formula H2O, charge 0; SMILES O
Reaction SMILES (left to right): [H][C@@]12CCC3=C(CC[C@@]4(C)[C@@]3(C)CC[C@]4([H])[C@H](C)CC/C=C(\C)CO)[C@@]1(C)CC[C@H](O)C2(C)C.CC1=C(C)C=C2C(=C1)NC1=C(NC(=O)NC1=O)N2C[C@H](O)[C@H](O)[C@H](O)COP(=O)([O-])[O-].O=O>>[H]C(=O)/C(C)=C/CC[C@@H](C)[C@@]1([H])CC[C@@]2(C)C3=C(CC[C@@]21C)[C@@]1(C)CC[C@H](O)C(C)(C)[C@]1([H])CC3.CC1=C(C)C=C2C(=C1)/N=C1/C(=O)[N-]C(=O)N=C1N2C[C@H](O)[C@H](O)[C@H](O)COP(=O)([O-])[O-].[H]O[H].[H]O[H].[H+]
Status: approved, chemically balanced.

Enzymes curated in Swiss-Prot (1 proteins, 1 organisms):
- Ganoderma lucidum (Ling zhi medicinal fungus) (Bracket fungus): CYP5150L8, Ganoderic acid synthetase CYP5150L8 (A0A2R4SBW0; physiological direction left-to-right; experimental; PMID:29476632)

Literature: PMID:29476632

These participants make up RHEA:68724: 26-hydroxylanosterol + reduced [NADPH--hemoprotein reductase] + O2 = 26-oxolanosterol + oxidized [NADPH--hemoprotein reductase] + 2 H2O + H(+)
